MNXR163702: tetradecanoyl-[acyl-carrier protein]:(9Z)-hexadec-9-enoyl-KDO2-lipid IVA O-tetradecanoyltransferase

Reaction: (9Z)-hexadecenoyl-(Kdo)2-lipid IVA (E. coli) (MNXM5385) + myristoyl-[acyl-carrier protein] (MNXM728548) = ((9Z)-hexadecenoyl-tetradecanoyl)-(Kdo)2-lipid A (MNXM738729) + Acyl-carrier protein (MNXM740694)
Not balanced or not checked.
EC numbers: 2.3.1.243 (acyl-Kdo2-lipid IVA acyltransferase)

The same reaction in each source database:
- KEGG R12197 (tetradecanoyl-[acyl-carrier protein]:(9Z)-hexadec-9-enoyl-KDO2-lipid IVA O-tetradecanoyltransferase): Tetradecanoyl-[acp] + (9Z)-Hexadec-9-enoyl-KDO2-lipid IV(A) <=> Palmitoleoyl-myristoyl-KDO2-lipid A + Acyl-carrier protein
